Organism: Streptococcus agalactiae 2603V/R
Source: RegPrecise 3
Regulator type: RNA regulatory element
Size: 2 genes in 1 operons
Method: comparative genomics reconstruction; positions are relative to the first gene's start codon

Regulated operons:
- COG4894-alaS. Element: ATACTATTGAGAATG... at -210 (score 45.5). Genes: COG4894 (SAG0809): hypothetical protein; alaS (SAG0810): Alanyl-tRNA synthetase (EC 6.1.1.7).

Regulon: T-box(Ala) regulon
Biological process: Amino acid metabolism
Effector: Ala-tRNA
Regulator family: RF00230
Regulog: T-box(Ala) - Streptococcaceae
